iEC1344_C: Butanoate metabolism
Organism: Escherichia coli C
2 reactions and 3 genes.
The model file names no subsystems; reactions are grouped by the subsystem or pathway that their identifiers have in BiGG, VMH, KEGG or MetaCyc, so a group may be only a fragment of its pathway.

1. HCO3 equilibration reaction (HCO3E), EC 4.2.1.1
   CO2 + H2O <-> H+ + Bicarbonate  (cytosol)
   Genes: Can [locus_680] or CynT [locus_3058]

2. 3-HYDROXYBUTYRATE-DEHYDROGENASE-RXN (BDH), EC 1.1.1.30
   (R)-3-Hydroxybutanoate + NAD+ -> Acetoacetate + H+ + NADH  (cytosol)
   Genes: YgbJ [locus_3136]

Genes: Can, CynT, YgbJ